Viral_dsRNA
Type: stimulus
Organism: Homo sapiens
Identifier: SIGNOR-ST21

Curated causal relations that act on it:
- POLR3A (DNA-directed RNA polymerase III subunit RPC1) up-regulates Viral_dsRNA (stimulus).
  Evidence (PMID 19631370; Homo sapiens): Here we show that the cytosolic poly(dA-dT) DNA is converted into 5′-ppp RNA to induce IFN-β through the RIG-I pathway. Biochemical purification led to the identification of DNA-dependent RNA polymerase III (Pol-III) as the enzyme responsible for synthesizing 5′-ppp RNA from the poly(dA-dT) template. Inhibition of RNA Pol-III prevents IFN-β induction by transfection of DNA or infection with DNA viruses.
- Viral_replication (stimulus) up-regulates Viral_dsRNA (stimulus) (indirect).
  Evidence (PMID 31226023; Homo sapiens): Double-stranded RNA (dsRNA), a common intermediate during the replication of DNA and RNA viruses.